Relations of Homo sapiens TMEM207 in Comparative Toxicogenomics Database, through Pathway Commons
Gene-to-gene relations here were derived automatically, often by joining two papers through a shared chemical. They need not mean that one gene acts on the other.

TMEM207 is affected by CGP 52608 [PMID 28238834]; atrazine [PMID 22378314].
TMEM207 is in a complex with RORA.